D-mannose-6-phosphate phosphate-lyase (2-deoxy-4-epi-scyllo-inosose-forming)
KEGG reaction R13490

Equation
D-Mannose 6-phosphate <=> 2-Deoxy-4-epi-scyllo-inosose + Orthophosphate

Compounds
Orthophosphate (C00009, H3PO4)
D-Mannose 6-phosphate (C00275, C6H13O9P)
2-Deoxy-4-epi-scyllo-inosose (C23031)

Enzymes
2-deoxy-4-epi-scyllo-inosose synthase (EC 4.2.3.230)
